IPP and DMAPP synthesis pathway in plants
Functional Analysis of the Isopentenyl Diphosphate Isomerase of Salvia miltiorrhiza via Color Complementation and RNA Interference. Xianan Zhang, et al. Molecules. 2015 Nov;20(11):20206-20218. PMC6332163, F1

IPP and DMAPP synthesis pathway in plants. DMAPP is converted from IPP by IPI in the MVA pathway, whereas the simultaneous production of IPP and DMAPP from HMBPP occurs in the MEP pathway. HMG-CoA, 3-hydroxy-3-methylglutaryl CoA; MVA, mevalonic acid; IPP, isopentenyl diphosphate; DMAPP, dimethylallyl diphosphate; FPP, farnesyl diphosphate; GAP, glyceraldehyde 3-phosphate; DXP, 1-deoxy-d-xylulose-5-phosphate; MEP, 2-C-methyl-d-erythritol 4-phosphate; HMBPP, 1-hydroxy-2-methyl-2-(E)-butenyl 4-diphosphate; HMBPPR, 1-hydroxy-2-methyl-2-(E)-butenyl-4-phosphate reductase; GGPP, geranylgeranyl diphosphate.
